Haecon_GEMv05: Folate metabolism
Organism: Haemonchus contortus
37 reactions and 7 genes.

1. 5,6,7,8-tetrahydrobiopterin:NAD+ oxidoreductase (MAR03925), EC 1.5.1.34
   dihydrobiopterin + H+ + NADH <=> NAD+ + tetrahydrobiopterin  (cytosol)
   Genes: V3C99_013209
   Evidence: PMID 7317032

2. dihydrofolate:NAD+ oxidoreductase (MAR04654), EC 1.5.1.3
   folate + NADH <=> dihydrofolate + NAD+  (cytosol)
   Genes: V3C99_003357
   Evidence: PMID 15153070, 1631094, 6882460

3. 5,6,7,8-tetrahydrofolate:NAD+ oxidoreductase (MAR04332), EC 1.5.1.3
   dihydrofolate + H+ + NADH <=> NAD+ + THF  (cytosol)
   Genes: V3C99_003357
   Evidence: PMID 15153070, 1631094, 6882460

4. MAR03972
   formaldehyde + THF => 5,10-methylene-THF + H2O  (cytosol)

5. 5,10-methylenetetrahydrofolate:NADP+ oxidoreductase (MAR04442), EC 1.5.1.5
   5,10-methenyl-THF + NADPH <=> 5,10-methylene-THF + NADP+  (cytosol)
   Genes: V3C99_013492
   Evidence: PMID 12937168, 14597174, 15033905, 16171773, 23838, 3053686, 8218174

6. 5-methyltetrahydrofolate:NADP+ oxidoreductase (MAR04446), EC 1.5.1.20
   5,10-methylene-THF + 2 H+ + NADPH => 5-methyl-THF + NADP+  (cytosol)
   Genes: V3C99_011690
   Evidence: PMID 7920641

7. 5-methyltetrahydrofolate:NAD+ oxidoreductase (MAR04448), EC 1.5.1.20
   5,10-methylene-THF + 2 H+ + NADH => 5-methyl-THF + NAD+  (cytosol)
   Genes: V3C99_011690
   Evidence: PMID 1119805, 2383427

8. 5,10-methylenetetrahydrofolate:NAD+ oxidoreductase (MAR08144), EC 1.5.1.5
   5,10-methenyl-THF + NADH <=> 5,10-methylene-THF + NAD+  (cytosol)
   Genes: V3C99_013492

9. 5,6,7,8-tetrahydrofolate:NADP+ oxidoreductase (MAR04333), EC 1.5.1.3
   dihydrofolate + H+ + NADPH <=> NADP+ + THF  (cytosol)
   Genes: V3C99_003357
   Evidence: PMID 15153070, 16171773, 1631094, 6882460, 962851

10. Formate:tetrahydrofolate ligase (ADP-forming) (MAR04338), EC 3.5.4.9, 6.3.4.3
   ATP + formate + THF => 10-formyl-THF + ADP + Pi  (cytosol)
   Genes: V3C99_013492
   Evidence: PMID 12024029, 16171773, 3053686

11. 10-formyltetrahydrofolate:NADP+ oxidoreductase (MAR04336), EC 1.5.1.6
   10-formyl-THF + H2O + NADP+ => CO2 + H+ + NADPH + THF  (cytosol)
   Genes: V3C99_009801
   Evidence: PMID 10204077, 12065246, 2733692, 3196754

12. MAR08108, EC 6.3.2.17
   4 ATP + 4 glutamate + THF => 4 ADP + 4 H+ + pentaglutamyl-folate(THF) + 4 Pi  (cytosol)
   Genes: V3C99_003895

13. MAR08109, EC 6.3.2.17
   ATP + glutamate + pentaglutamyl-folate(THF) => ADP + H+ + hexaglutamyl-folate(THF) + Pi  (cytosol)
   Genes: V3C99_003895

14. MAR08110, EC 6.3.2.17
   ATP + glutamate + hexaglutamyl-folate(THF) => ADP + H+ + heptaglutamyl-folate(THF) + Pi  (cytosol)
   Genes: V3C99_003895

15. 5,10-Methenyltetrahydrofolate 5-hydrolase (decyclizing) (MAR04503), EC 3.5.4.9
   10-formyl-THF + H+ <=> 5,10-methenyl-THF + H2O  (cytosol)
   Genes: V3C99_013492
   Evidence: PMID 12937168, 16171773, 3053686

16. 10-Formyltetrahydrofolate:L-glutamate ligase (ADP-forming) (MAR07908), EC 6.3.2.17
   10-formyl-THF + 4 ATP + 4 glutamate => 10-formyl-THF-glu(5) + 4 ADP + 4 H+ + 4 Pi  (cytosol)
   Genes: V3C99_003895

17. MAR07910, EC 6.3.2.17
   10-formyl-THF-glu(5) + ATP + glutamate => 10-formyl-THF-glu(6) + ADP + H+ + Pi  (cytosol)
   Genes: V3C99_003895

18. MAR07912, EC 6.3.2.17
   10-formyl-THF-glu(6) + ATP + glutamate => 10-formyl-THF-glu(7) + ADP + H+ + Pi  (cytosol)
   Genes: V3C99_003895

19. dihydrofolate:NADP+ oxidoreductase (MAR04655), EC 1.5.1.3
   folate + NADPH <=> dihydrofolate + NADP+  (cytosol)
   Genes: V3C99_003357
   Evidence: PMID 15153070, 16171773, 1631094, 4396284, 6882460, 962851

20. MAR08105, EC 6.3.2.17
   4 ATP + dihydrofolate + 4 glutamate => 4 ADP + 4 H+ + pentaglutamyl-folate(DHF) + 4 Pi  (cytosol)
   Genes: V3C99_003895

21. MAR08106, EC 6.3.2.17
   ATP + glutamate + pentaglutamyl-folate(DHF) => ADP + H+ + hexaglutamyl-folate(DHF) + Pi  (cytosol)
   Genes: V3C99_003895

22. MAR08107, EC 6.3.2.17
   ATP + glutamate + hexaglutamyl-folate(DHF) => ADP + H+ + heptaglutamyl-folate(DHF) + Pi  (cytosol)
   Genes: V3C99_003895

23. dihydrofolate:NADP+ oxidoreductase (MAR04656), EC 1.5.1.3
   folate + NADPH => dihydrofolate + NADP+  (mitochondria)
   Genes: V3C99_003357
   Evidence: PMID 15153070, 16171773, 1631094, 4396284, 6882460, 962851

24. 5,6,7,8-tetrahydrofolate:NADP+ oxidoreductase (MAR04335), EC 1.5.1.3
   dihydrofolate + H+ + NADPH <=> NADP+ + THF  (mitochondria)
   Genes: V3C99_003357
   Evidence: PMID 15153070, 16171773, 1631094, 6882460, 962851

25. MAR08115, EC 6.3.2.17
   4 ATP + 4 glutamate + THF => 4 ADP + 4 H+ + pentaglutamyl-folate(THF) + 4 Pi  (mitochondria)
   Genes: V3C99_003895

26. MAR08116, EC 6.3.2.17
   ATP + glutamate + pentaglutamyl-folate(THF) => ADP + H+ + hexaglutamyl-folate(THF) + Pi  (mitochondria)
   Genes: V3C99_003895

27. MAR08117, EC 6.3.2.17
   ATP + glutamate + hexaglutamyl-folate(THF) => ADP + H+ + heptaglutamyl-folate(THF) + Pi  (mitochondria)
   Genes: V3C99_003895

28. MAR08112, EC 6.3.2.17
   4 ATP + dihydrofolate + 4 glutamate => 4 ADP + 4 H+ + pentaglutamyl-folate(DHF) + 4 Pi  (mitochondria)
   Genes: V3C99_003895

29. MAR08113, EC 6.3.2.17
   ATP + glutamate + pentaglutamyl-folate(DHF) => ADP + H+ + hexaglutamyl-folate(DHF) + Pi  (mitochondria)
   Genes: V3C99_003895

30. MAR08114, EC 6.3.2.17
   ATP + glutamate + hexaglutamyl-folate(DHF) => ADP + H+ + heptaglutamyl-folate(DHF) + Pi  (mitochondria)
   Genes: V3C99_003895

31. 5-Formyltetrahydrofolate cyclo-ligase (ADP-forming) (MAR04666), EC 6.3.3.2
   5-formyl-THF + ATP => 5,10-methenyl-THF + ADP + Pi  (mitochondria)
   Genes: V3C99_003307
   Evidence: PMID 12207015, 12764149, 8522195

32. 5,10-methylenetetrahydrofolate:NADP+ oxidoreductase (MAR04444), EC 1.5.1.5
   5,10-methenyl-THF + NADPH <=> 5,10-methylene-THF + NADP+  (mitochondria)
   Genes: V3C99_013492
   Evidence: PMID 12937168, 14597174, 15033905, 16171773, 23838, 3053686, 8218174

33. 10-Formyltetrahydrofolate:L-glutamate ligase (ADP-forming) (MAR07909), EC 6.3.2.17
   10-formyl-THF + 4 ATP + 4 glutamate => 10-formyl-THF-glu(5) + 4 ADP + 4 H+ + 4 Pi  (mitochondria)
   Genes: V3C99_003895

34. MAR07911, EC 6.3.2.17
   10-formyl-THF-glu(5) + ATP + glutamate => 10-formyl-THF-glu(6) + ADP + H+ + Pi  (mitochondria)
   Genes: V3C99_003895

35. MAR07913, EC 6.3.2.17
   10-formyl-THF-glu(6) + ATP + glutamate => 10-formyl-THF-glu(7) + ADP + H+ + Pi  (mitochondria)
   Genes: V3C99_003895

36. 5-Formyltetrahydrofolate cyclo-ligase (ADP-forming) (MAR08143), EC 6.3.3.2
   5-formyl-THF + ATP => 5,10-methenyl-THF + ADP + Pi  (cytosol)
   Genes: V3C99_003307

37. formate:NAD+ oxidoreductase (MAR08758), EC 1.5.1.6
   formate + NAD+ => CO2 + NADH  (cytosol)
   Genes: V3C99_009801

Genes: V3C99_013209, V3C99_003357, V3C99_009801, V3C99_013492, V3C99_011690, V3C99_003307, V3C99_003895